One subsystem of Berzins2022 - Crypthecodinium cohnii medium scale model (BioModels MODEL2112300001), a genome-scale metabolic model of Crypthecodinium cohnii: 5 reactions.

1. Carbamoyl-phosphate synthase (glutamine-hydrolysing), EC 6.3.5.5
   H2O + 2 ATP + L-Glutamine + HCO3- <=> 2 ADP + Orthophosphate + L-Glutamate + Carbamoyl phosphate  (cytoplasm)
   Note: Included by getKEGGModelForOrganism (using HMMs)

2. 1-pyrroline-5-carboxylate dehydrogenase, EC 1.2.1.88
   2 H2O + NAD+ + (S)-1-Pyrroline-5-carboxylate <=> NADH + L-Glutamate + H+  (cytoplasm)
   Note: Included by getKEGGModelForOrganism (using HMMs)

3. L-Aspartate:2-oxoglutarate aminotransferase[m], EC 2.6.1.1
   2-Oxoglutarate + L-Aspartate <=> L-Glutamate + Oxaloacetate  (cytoplasm)
   Note: Included by getKEGGModelForOrganism (using HMMs)

4. Argininosuccinate synthase, EC 6.3.4.5
   ATP + L-Aspartate + L-Citrulline <=> Diphosphate + AMP + N-(L-Arginino)succinate  (cytoplasm)
   Note: Included by getKEGGModelForOrganism (using HMMs)

5. Argininosuccinate lyase, EC 4.3.2.1
   N-(L-Arginino)succinate <=> L-Arginine + Fumarate  (cytoplasm)
   Note: Included by getKEGGModelForOrganism (using HMMs)

Subsystem: Alanine, aspartate and glutamate metabolism